ORM1, Orm1p (Saccharomyces cerevisiae S288c)

Lipid-related gene in the LIPID MAPS Proteome Database (LMP007349). Gene ID 852926. UniProt P53224.

Synonyms: -
Alternate names: Orm1p